Tetradecanoylphorbol Acetate (part 15 of 18)
Oryctolagus cuniculus, Comparative Toxicogenomics Database, MeSH D013755

- [Tetradecanoylphorbol Acetate co-treated with Ionomycin] results in increased expression of SHCBP1 mRNA (PMID 25613284)
- [Tetradecanoylphorbol Acetate co-treated with Ionomycin] results in decreased expression of SHLD2 mRNA (PMID 25613284)
- [Tetradecanoylphorbol Acetate co-treated with Ionomycin] results in increased expression of SHMT2 mRNA (PMID 25613284)
- [Tetradecanoylphorbol Acetate co-treated with Ionomycin] results in increased expression of SIAH1 mRNA (PMID 25613284)
- [Tetradecanoylphorbol Acetate co-treated with Ionomycin] results in increased expression of SIAH2 mRNA (PMID 25613284)
- [Tetradecanoylphorbol Acetate co-treated with Ionomycin] results in decreased expression of SIDT2 mRNA (PMID 25613284)
- [Tetradecanoylphorbol Acetate co-treated with Ionomycin] results in decreased expression of SIGLEC1 mRNA (PMID 25613284)
- [Tetradecanoylphorbol Acetate co-treated with Ionomycin] results in decreased expression of SIGLEC10 mRNA (PMID 25613284)
- [Tetradecanoylphorbol Acetate co-treated with Ionomycin] results in increased expression of SIGMAR1 mRNA (PMID 25613284)
- [Tetradecanoylphorbol Acetate co-treated with Ionomycin] results in increased expression of SINHCAF mRNA (PMID 25613284)
- [Tetradecanoylphorbol Acetate co-treated with Ionomycin] affects the expression of SIPA1L2 mRNA (PMID 25613284)
- [Tetradecanoylphorbol Acetate co-treated with Ionomycin] results in decreased expression of SIPA1L3 mRNA (PMID 25613284)
- [Tetradecanoylphorbol Acetate co-treated with Ionomycin] results in decreased expression of SIRPB2 mRNA (PMID 25613284)
- [Tetradecanoylphorbol Acetate co-treated with Ionomycin] results in increased expression of SIRT1 mRNA (PMID 25613284)
- [Tetradecanoylphorbol Acetate co-treated with Ionomycin] results in increased expression of SKA1 mRNA (PMID 25613284)
- [Tetradecanoylphorbol Acetate co-treated with Ionomycin] results in increased expression of SKA3 mRNA (PMID 25613284)
- [Tetradecanoylphorbol Acetate co-treated with Ionomycin] results in decreased expression of SKAP2 mRNA (PMID 25613284)
- [Tetradecanoylphorbol Acetate co-treated with Ionomycin] results in increased expression of SLAMF1 mRNA (PMID 25613284)
- [Tetradecanoylphorbol Acetate co-treated with Ionomycin] results in decreased expression of SLAMF6 mRNA (PMID 25613284)
- [Tetradecanoylphorbol Acetate co-treated with Ionomycin] results in increased expression of SLAMF7 mRNA (PMID 25613284)
- [Tetradecanoylphorbol Acetate co-treated with Ionomycin] results in decreased expression of SLC11A2 mRNA (PMID 25613284)
- [Tetradecanoylphorbol Acetate co-treated with Ionomycin] affects the expression of SLC12A3 mRNA (PMID 25613284)
- [Tetradecanoylphorbol Acetate co-treated with Ionomycin] results in decreased expression of SLC15A3 mRNA (PMID 25613284)
- [Tetradecanoylphorbol Acetate co-treated with Ionomycin] results in increased expression of SLC16A1 mRNA (PMID 25613284)
- [Tetradecanoylphorbol Acetate co-treated with Ionomycin] results in increased expression of SLC16A10 mRNA (PMID 25613284)
- [Tetradecanoylphorbol Acetate co-treated with Ionomycin] results in decreased expression of SLC16A13 mRNA (PMID 25613284)
- [Tetradecanoylphorbol Acetate co-treated with Ionomycin] results in decreased expression of SLC16A14 mRNA (PMID 25613284)
- [Tetradecanoylphorbol Acetate co-treated with Ionomycin] results in decreased expression of SLC16A3 mRNA (PMID 25613284)
- [Tetradecanoylphorbol Acetate co-treated with Ionomycin] results in increased expression of SLC16A6 mRNA (PMID 25613284)
- [Tetradecanoylphorbol Acetate co-treated with Ionomycin] results in decreased expression of SLC17A5 mRNA (PMID 25613284)
- [Tetradecanoylphorbol Acetate co-treated with Ionomycin] results in decreased expression of SLC17A9 mRNA (PMID 25613284)
- [Tetradecanoylphorbol Acetate co-treated with Ionomycin] affects the expression of SLC18B1 mRNA (PMID 25613284)
- [Tetradecanoylphorbol Acetate co-treated with Ionomycin] results in increased expression of SLC19A1 mRNA (PMID 25613284)
- [Tetradecanoylphorbol Acetate co-treated with Ionomycin] results in decreased expression of SLC1A2 mRNA (PMID 25613284)
- [Tetradecanoylphorbol Acetate co-treated with Ionomycin] results in increased expression of SLC1A4 mRNA (PMID 25613284)
- [Tetradecanoylphorbol Acetate co-treated with Ionomycin] results in increased expression of SLC1A5 mRNA (PMID 25613284)
- [Tetradecanoylphorbol Acetate co-treated with Ionomycin] results in increased expression of SLC20A1 mRNA (PMID 25613284)
- [Tetradecanoylphorbol Acetate co-treated with Ionomycin] results in decreased expression of SLC22A17 mRNA (PMID 25613284)
- [Tetradecanoylphorbol Acetate co-treated with Ionomycin] results in decreased expression of SLC22A23 mRNA (PMID 25613284)
- [Tetradecanoylphorbol Acetate co-treated with Ionomycin] results in increased expression of SLC22A5 mRNA (PMID 25613284)
- [Tetradecanoylphorbol Acetate co-treated with Ionomycin] results in increased expression of SLC22A6 mRNA (PMID 25613284)
- bisindolylmaleimide I inhibits the reaction [Tetradecanoylphorbol Acetate inhibits the reaction [SLC22A8 protein results in increased uptake of estrone sulfate]] (PMID 15238352)
- Tetradecanoylphorbol Acetate inhibits the reaction [SLC22A8 protein results in increased uptake of estrone sulfate] (PMID 15238352)
- [Tetradecanoylphorbol Acetate co-treated with Ionomycin] affects the expression of SLC23A2 mRNA (PMID 25613284)
- [Tetradecanoylphorbol Acetate co-treated with Ionomycin] results in decreased expression of SLC24A3 mRNA (PMID 25613284)
- [Tetradecanoylphorbol Acetate co-treated with Ionomycin] results in decreased expression of SLC25A11 mRNA (PMID 25613284)
- [Tetradecanoylphorbol Acetate co-treated with Ionomycin] affects the expression of SLC25A12 mRNA (PMID 25613284)
- [Tetradecanoylphorbol Acetate co-treated with Ionomycin] results in increased expression of SLC25A14 mRNA (PMID 25613284)
- [Tetradecanoylphorbol Acetate co-treated with Ionomycin] results in increased expression of SLC25A16 mRNA (PMID 25613284)
- [Tetradecanoylphorbol Acetate co-treated with Ionomycin] results in decreased expression of SLC25A19 mRNA (PMID 25613284)
- [Tetradecanoylphorbol Acetate co-treated with Ionomycin] results in decreased expression of SLC25A28 mRNA (PMID 25613284)
- [Tetradecanoylphorbol Acetate co-treated with Ionomycin] results in increased expression of SLC25A32 mRNA (PMID 25613284)
- [Tetradecanoylphorbol Acetate co-treated with Ionomycin] results in increased expression of SLC25A33 mRNA (PMID 25613284)
- [Tetradecanoylphorbol Acetate co-treated with Ionomycin] results in increased expression of SLC25A39 mRNA (PMID 25613284)
- [Tetradecanoylphorbol Acetate co-treated with Ionomycin] results in decreased expression of SLC25A44 mRNA (PMID 25613284)
- [Tetradecanoylphorbol Acetate co-treated with Ionomycin] affects the expression of SLC25A46 mRNA (PMID 25613284)
- [Tetradecanoylphorbol Acetate co-treated with Ionomycin] results in decreased expression of SLC27A2 mRNA (PMID 25613284)
- [Tetradecanoylphorbol Acetate co-treated with Ionomycin] results in decreased expression of SLC27A3 mRNA (PMID 25613284)
- [Tetradecanoylphorbol Acetate co-treated with Ionomycin] results in decreased expression of SLC2A1 mRNA (PMID 25613284)
- [Tetradecanoylphorbol Acetate co-treated with Ionomycin] results in increased expression of SLC2A3 mRNA (PMID 25613284)
- [Tetradecanoylphorbol Acetate co-treated with Ionomycin] results in increased expression of SLC30A5 mRNA (PMID 25613284)
- [Tetradecanoylphorbol Acetate co-treated with Ionomycin] results in decreased expression of SLC33A1 mRNA (PMID 25613284)
- [Tetradecanoylphorbol Acetate co-treated with Ionomycin] results in decreased expression of SLC35A2 mRNA (PMID 25613284)
- [Tetradecanoylphorbol Acetate co-treated with Ionomycin] results in decreased expression of SLC35A5 mRNA (PMID 25613284)
- [Tetradecanoylphorbol Acetate co-treated with Ionomycin] results in increased expression of SLC35B2 mRNA (PMID 25613284)
- [Tetradecanoylphorbol Acetate co-treated with Ionomycin] results in decreased expression of SLC35B3 mRNA (PMID 25613284)
- [Tetradecanoylphorbol Acetate co-treated with Ionomycin] results in increased expression of SLC35D1 mRNA (PMID 25613284)
- [Tetradecanoylphorbol Acetate co-treated with Ionomycin] results in decreased expression of SLC35D2 mRNA (PMID 25613284)
- [Tetradecanoylphorbol Acetate co-treated with Ionomycin] results in decreased expression of SLC35F5 mRNA (PMID 25613284)
- [Tetradecanoylphorbol Acetate co-treated with Ionomycin] results in increased expression of SLC35G1 mRNA (PMID 25613284)
- [Tetradecanoylphorbol Acetate co-treated with Ionomycin] affects the expression of SLC35H1 mRNA (PMID 25613284)
- [Tetradecanoylphorbol Acetate co-treated with Ionomycin] results in decreased expression of SLC36A4 mRNA (PMID 25613284)
- [Tetradecanoylphorbol Acetate co-treated with Ionomycin] results in decreased expression of SLC37A2 mRNA (PMID 25613284)
- [Tetradecanoylphorbol Acetate co-treated with Ionomycin] results in increased expression of SLC38A1 mRNA (PMID 25613284)
- [Tetradecanoylphorbol Acetate co-treated with Ionomycin] results in decreased expression of SLC38A12 mRNA (PMID 25613284)
- [Tetradecanoylphorbol Acetate co-treated with Ionomycin] results in increased expression of SLC38A2 mRNA (PMID 25613284)
- [Tetradecanoylphorbol Acetate co-treated with Ionomycin] results in increased expression of SLC38A5 mRNA (PMID 25613284)
- [Tetradecanoylphorbol Acetate co-treated with Ionomycin] results in decreased expression of SLC38A6 mRNA (PMID 25613284)
- [Tetradecanoylphorbol Acetate co-treated with Ionomycin] results in decreased expression of SLC38A9 mRNA (PMID 25613284)
- [Tetradecanoylphorbol Acetate co-treated with Ionomycin] results in decreased expression of SLC39A10 mRNA (PMID 25613284)
- [Tetradecanoylphorbol Acetate co-treated with Ionomycin] results in decreased expression of SLC39A13 mRNA (PMID 25613284)
- [Tetradecanoylphorbol Acetate co-treated with Ionomycin] results in increased expression of SLC39A6 mRNA (PMID 25613284)
- [Tetradecanoylphorbol Acetate co-treated with Ionomycin] affects the expression of SLC39A8 mRNA (PMID 25613284)
- [Tetradecanoylphorbol Acetate co-treated with Ionomycin] affects the expression of SLC3A2 mRNA (PMID 25613284)
- [Tetradecanoylphorbol Acetate co-treated with Ionomycin] results in decreased expression of SLC43A2 mRNA (PMID 25613284)
- [Tetradecanoylphorbol Acetate co-treated with Ionomycin] affects the expression of SLC43A3 mRNA (PMID 25613284)
- [Tetradecanoylphorbol Acetate co-treated with Ionomycin] results in increased expression of SLC44A1 mRNA (PMID 25613284)
- [Tetradecanoylphorbol Acetate co-treated with Ionomycin] results in decreased expression of SLC44A2 mRNA (PMID 25613284)
- [Tetradecanoylphorbol Acetate co-treated with Ionomycin] results in decreased expression of SLC44A4 mRNA (PMID 25613284)
- [Tetradecanoylphorbol Acetate co-treated with Ionomycin] results in decreased expression of SLC46A1 mRNA (PMID 25613284)
- [Tetradecanoylphorbol Acetate co-treated with Ionomycin] results in decreased expression of SLC46A3 mRNA (PMID 25613284)
- [Tetradecanoylphorbol Acetate co-treated with Ionomycin] results in decreased expression of SLC4A11 mRNA (PMID 25613284)
- [Tetradecanoylphorbol Acetate co-treated with Ionomycin] results in increased expression of SLC4A1AP mRNA (PMID 25613284)
- [Tetradecanoylphorbol Acetate co-treated with Ionomycin] results in decreased expression of SLC4A3 mRNA (PMID 25613284)
- [Tetradecanoylphorbol Acetate co-treated with Ionomycin] results in increased expression of SLC4A7 mRNA (PMID 25613284)
- [Tetradecanoylphorbol Acetate co-treated with Ionomycin] results in increased expression of SLC5A3 mRNA (PMID 25613284)
- [Tetradecanoylphorbol Acetate co-treated with Ionomycin] results in increased expression of SLC5A6 mRNA (PMID 25613284)
- [Tetradecanoylphorbol Acetate co-treated with Ionomycin] results in decreased expression of SLC5A9 mRNA (PMID 25613284)
- [Tetradecanoylphorbol Acetate co-treated with Ionomycin] results in decreased expression of SLC66A3 mRNA (PMID 25613284)
- [Tetradecanoylphorbol Acetate co-treated with Ionomycin] results in increased expression of SLC6A12 mRNA (PMID 25613284)
- [Tetradecanoylphorbol Acetate co-treated with Ionomycin] results in decreased expression of SLC6A16 mRNA (PMID 25613284)
- [Tetradecanoylphorbol Acetate co-treated with Ionomycin] results in decreased expression of SLC6A4 mRNA (PMID 25613284)
- [Tetradecanoylphorbol Acetate co-treated with Ionomycin] results in decreased expression of SLC6A5 mRNA (PMID 25613284)
- [Tetradecanoylphorbol Acetate co-treated with Ionomycin] results in increased expression of SLC6A8 mRNA (PMID 25613284)
- [Tetradecanoylphorbol Acetate co-treated with Ionomycin] results in increased expression of SLC71A1 mRNA (PMID 25613284)
- [Tetradecanoylphorbol Acetate co-treated with Ionomycin] results in increased expression of SLC7A1 mRNA (PMID 25613284)
- [Tetradecanoylphorbol Acetate co-treated with Ionomycin] results in decreased expression of SLC7A11 mRNA (PMID 25613284)
- [Tetradecanoylphorbol Acetate co-treated with Ionomycin] results in increased expression of SLC7A3 mRNA (PMID 25613284)
- [Tetradecanoylphorbol Acetate co-treated with Ionomycin] results in increased expression of SLC7A5 mRNA (PMID 25613284)
- [Tetradecanoylphorbol Acetate co-treated with Ionomycin] results in decreased expression of SLC7A7 mRNA (PMID 25613284)
- [Tetradecanoylphorbol Acetate co-treated with Ionomycin] results in increased expression of SLC7A8 mRNA (PMID 25613284)
- [Tetradecanoylphorbol Acetate co-treated with Ionomycin] results in decreased expression of SLC8B1 mRNA (PMID 25613284)
- [Tetradecanoylphorbol Acetate co-treated with Ionomycin] results in decreased expression of SLC9A7 mRNA (PMID 25613284)
- [Tetradecanoylphorbol Acetate co-treated with Ionomycin] results in decreased expression of SLCO2A1 mRNA (PMID 25613284)
- [Tetradecanoylphorbol Acetate co-treated with Ionomycin] results in decreased expression of SLF1 mRNA (PMID 25613284)
- [Tetradecanoylphorbol Acetate co-treated with Ionomycin] results in increased expression of SLK mRNA (PMID 25613284)
- [Tetradecanoylphorbol Acetate co-treated with Ionomycin] results in decreased expression of SLMAP mRNA (PMID 25613284)
- [Tetradecanoylphorbol Acetate co-treated with Ionomycin] results in decreased expression of SLX4 mRNA (PMID 25613284)
- [Tetradecanoylphorbol Acetate co-treated with Ionomycin] results in decreased expression of SMAD6 mRNA (PMID 25613284)
- [Tetradecanoylphorbol Acetate co-treated with Ionomycin] results in increased expression of SMAD7 mRNA (PMID 25613284)
- [Tetradecanoylphorbol Acetate co-treated with Ionomycin] results in decreased expression of SMAGP mRNA (PMID 25613284)
- [Tetradecanoylphorbol Acetate co-treated with Ionomycin] results in decreased expression of SMAP2 mRNA (PMID 25613284)
- [Tetradecanoylphorbol Acetate co-treated with Ionomycin] results in decreased expression of SMARCA2 mRNA (PMID 25613284)
- [Tetradecanoylphorbol Acetate co-treated with Ionomycin] results in increased expression of SMARCA5 mRNA (PMID 25613284)
- [Tetradecanoylphorbol Acetate co-treated with Ionomycin] results in increased expression of SMARCAD1 mRNA (PMID 25613284)
- [Tetradecanoylphorbol Acetate co-treated with Ionomycin] results in decreased expression of SMARCAL1 mRNA (PMID 25613284)
- [Tetradecanoylphorbol Acetate co-treated with Ionomycin] affects the expression of SMC2 mRNA (PMID 25613284)
- [Tetradecanoylphorbol Acetate co-treated with Ionomycin] results in decreased expression of SMC3 mRNA (PMID 25613284)
- [Tetradecanoylphorbol Acetate co-treated with Ionomycin] affects the expression of SMC4 mRNA (PMID 25613284)
- [Tetradecanoylphorbol Acetate co-treated with Ionomycin] results in increased expression of SMC5 mRNA (PMID 25613284)
- [Tetradecanoylphorbol Acetate co-treated with Ionomycin] results in decreased expression of SMC6 mRNA (PMID 25613284)
- [Tetradecanoylphorbol Acetate co-treated with Ionomycin] results in decreased expression of SMCHD1 mRNA (PMID 25613284)
- [Tetradecanoylphorbol Acetate co-treated with Ionomycin] results in increased expression of SMCR8 mRNA (PMID 25613284)
- [Tetradecanoylphorbol Acetate co-treated with Ionomycin] results in increased expression of SMG1 mRNA (PMID 25613284)
- [Tetradecanoylphorbol Acetate co-treated with Ionomycin] results in decreased expression of SMIM13 mRNA (PMID 25613284)
- [Tetradecanoylphorbol Acetate co-treated with Ionomycin] results in decreased expression of SMIM14 mRNA (PMID 25613284)
- [Tetradecanoylphorbol Acetate co-treated with Ionomycin] results in increased expression of SMIM26 mRNA (PMID 25613284)
- [Tetradecanoylphorbol Acetate co-treated with Ionomycin] affects the expression of SMIM8 mRNA (PMID 25613284)
- [Tetradecanoylphorbol Acetate co-treated with Ionomycin] results in increased expression of SMOC1 mRNA (PMID 25613284)
- [Tetradecanoylphorbol Acetate co-treated with Ionomycin] results in increased expression of SMOX mRNA (PMID 25613284)
- [Tetradecanoylphorbol Acetate co-treated with Ionomycin] results in decreased expression of SMPD1 mRNA (PMID 25613284)
- [Tetradecanoylphorbol Acetate co-treated with Ionomycin] results in decreased expression of SMPDL3A mRNA (PMID 25613284)
- [Tetradecanoylphorbol Acetate co-treated with Ionomycin] results in increased expression of SMPDL3B mRNA (PMID 25613284)
- [Tetradecanoylphorbol Acetate co-treated with Ionomycin] results in increased expression of SMS mRNA (PMID 25613284)
- [Tetradecanoylphorbol Acetate co-treated with Ionomycin] results in increased expression of SMU1 mRNA (PMID 25613284)
- [Tetradecanoylphorbol Acetate co-treated with Ionomycin] results in decreased expression of SMURF2 mRNA (PMID 25613284)
- [Tetradecanoylphorbol Acetate co-treated with Ionomycin] results in increased expression of SMYD2 mRNA (PMID 25613284)
- [Tetradecanoylphorbol Acetate co-treated with Ionomycin] results in increased expression of SMYD5 mRNA (PMID 25613284)
- [Tetradecanoylphorbol Acetate co-treated with Ionomycin] results in increased expression of SNAI3 mRNA (PMID 25613284)
- [Tetradecanoylphorbol Acetate co-treated with Ionomycin] results in increased expression of SNAPC1 mRNA (PMID 25613284)
- [Tetradecanoylphorbol Acetate co-treated with Ionomycin] results in increased expression of SNAPC3 mRNA (PMID 25613284)
- [Tetradecanoylphorbol Acetate co-treated with Ionomycin] results in increased expression of SNAPC5 mRNA (PMID 25613284)
- [Tetradecanoylphorbol Acetate co-treated with Ionomycin] results in decreased expression of SNAPIN mRNA (PMID 25613284)
- [Tetradecanoylphorbol Acetate co-treated with Ionomycin] results in increased expression of SNIP1 mRNA (PMID 25613284)
- [Tetradecanoylphorbol Acetate co-treated with Ionomycin] results in decreased expression of SNRK mRNA (PMID 25613284)
- [Tetradecanoylphorbol Acetate co-treated with Ionomycin] results in increased expression of SNRNP27 mRNA (PMID 25613284)
- [Tetradecanoylphorbol Acetate co-treated with Ionomycin] results in increased expression of SNRPA1 mRNA (PMID 25613284)
- [Tetradecanoylphorbol Acetate co-treated with Ionomycin] results in increased expression of SNRPB2 mRNA (PMID 25613284)
- [Tetradecanoylphorbol Acetate co-treated with Ionomycin] results in increased expression of SNRPD3 mRNA (PMID 25613284)
- [Tetradecanoylphorbol Acetate co-treated with Ionomycin] results in increased expression of SNRPE mRNA (PMID 25613284)
- [Tetradecanoylphorbol Acetate co-treated with Ionomycin] results in increased expression of SNRPF mRNA (PMID 25613284)
- [Tetradecanoylphorbol Acetate co-treated with Ionomycin] results in decreased expression of SNRPN mRNA (PMID 25613284)
- [Tetradecanoylphorbol Acetate co-treated with Ionomycin] results in increased expression of SNTB2 mRNA (PMID 25613284)
- [Tetradecanoylphorbol Acetate co-treated with Ionomycin] results in increased expression of SNX1 mRNA (PMID 25613284)
- [Tetradecanoylphorbol Acetate co-treated with Ionomycin] affects the expression of SNX10 mRNA (PMID 25613284)
- [Tetradecanoylphorbol Acetate co-treated with Ionomycin] results in decreased expression of SNX11 mRNA (PMID 25613284)
- [Tetradecanoylphorbol Acetate co-treated with Ionomycin] results in decreased expression of SNX15 mRNA (PMID 25613284)
- [Tetradecanoylphorbol Acetate co-treated with Ionomycin] results in decreased expression of SNX17 mRNA (PMID 25613284)
- [Tetradecanoylphorbol Acetate co-treated with Ionomycin] results in decreased expression of SNX18 mRNA (PMID 25613284)
- [Tetradecanoylphorbol Acetate co-treated with Ionomycin] results in decreased expression of SNX2 mRNA (PMID 25613284)
- [Tetradecanoylphorbol Acetate co-treated with Ionomycin] results in decreased expression of SNX20 mRNA (PMID 25613284)
- [Tetradecanoylphorbol Acetate co-treated with Ionomycin] results in decreased expression of SNX21 mRNA (PMID 25613284)
- [Tetradecanoylphorbol Acetate co-treated with Ionomycin] results in decreased expression of SNX24 mRNA (PMID 25613284)
- [Tetradecanoylphorbol Acetate co-treated with Ionomycin] results in decreased expression of SNX27 mRNA (PMID 25613284)
- [Tetradecanoylphorbol Acetate co-treated with Ionomycin] results in decreased expression of SNX29 mRNA (PMID 25613284)
- [Tetradecanoylphorbol Acetate co-treated with Ionomycin] results in decreased expression of SNX3 mRNA (PMID 25613284)
- [Tetradecanoylphorbol Acetate co-treated with Ionomycin] results in decreased expression of SNX30 mRNA (PMID 25613284)
- [Tetradecanoylphorbol Acetate co-treated with Ionomycin] results in decreased expression of SNX4 mRNA (PMID 25613284)
- [Tetradecanoylphorbol Acetate co-treated with Ionomycin] results in increased expression of SNX8 mRNA (PMID 25613284)
- [Tetradecanoylphorbol Acetate co-treated with Ionomycin] results in increased expression of SNX9 mRNA (PMID 25613284)
- [Tetradecanoylphorbol Acetate co-treated with Ionomycin] results in increased expression of SOAT1 mRNA (PMID 25613284)
- [Tetradecanoylphorbol Acetate co-treated with Ionomycin] results in decreased expression of SOAT2 mRNA (PMID 25613284)
- [Tetradecanoylphorbol Acetate co-treated with Ionomycin] results in increased expression of SOCS1 mRNA (PMID 25613284)
- [Tetradecanoylphorbol Acetate co-treated with Ionomycin] results in increased expression of SOCS3 mRNA (PMID 25613284)
- [Tetradecanoylphorbol Acetate co-treated with Ionomycin] results in increased expression of SOCS4 mRNA (PMID 25613284)
- [Tetradecanoylphorbol Acetate co-treated with Ionomycin] results in decreased expression of SOCS5 mRNA (PMID 25613284)
- [Tetradecanoylphorbol Acetate co-treated with Ionomycin] results in decreased expression of SOCS6 mRNA (PMID 25613284)
- [Tetradecanoylphorbol Acetate co-treated with Ionomycin] results in increased expression of SOD-2 mRNA (PMID 25613284)
- [Tetradecanoylphorbol Acetate co-treated with Ionomycin] results in increased expression of SOD2 mRNA (PMID 25613284)
- [Tetradecanoylphorbol Acetate co-treated with Ionomycin] results in decreased expression of SORBS3 mRNA (PMID 25613284)
- [Tetradecanoylphorbol Acetate co-treated with Ionomycin] results in decreased expression of SORD mRNA (PMID 25613284)
- [Tetradecanoylphorbol Acetate co-treated with Ionomycin] results in decreased expression of SORL1 mRNA (PMID 25613284)
- [Tetradecanoylphorbol Acetate co-treated with Ionomycin] results in increased expression of SOWAHC mRNA (PMID 25613284)
- [Tetradecanoylphorbol Acetate co-treated with Ionomycin] results in decreased expression of SP1 mRNA (PMID 25613284)
- [Tetradecanoylphorbol Acetate co-treated with Ionomycin] results in decreased expression of SP100 mRNA (PMID 25613284)
- [Tetradecanoylphorbol Acetate co-treated with Ionomycin] results in decreased expression of SP110 mRNA (PMID 25613284)
- [Tetradecanoylphorbol Acetate co-treated with Ionomycin] affects the expression of SPA17 mRNA (PMID 25613284)
- [Tetradecanoylphorbol Acetate co-treated with Ionomycin] results in increased expression of SPAG1 mRNA (PMID 25613284)
- [Tetradecanoylphorbol Acetate co-treated with Ionomycin] affects the expression of SPAG5 mRNA (PMID 25613284)
- [Tetradecanoylphorbol Acetate co-treated with Ionomycin] results in decreased expression of SPAG6 mRNA (PMID 25613284)
- [Tetradecanoylphorbol Acetate co-treated with Ionomycin] affects the expression of SPAG9 mRNA (PMID 25613284)
- [Tetradecanoylphorbol Acetate co-treated with Ionomycin] affects the expression of SPARC mRNA (PMID 25613284)
- [Tetradecanoylphorbol Acetate co-treated with Ionomycin] results in decreased expression of SPATA6 mRNA (PMID 25613284)
- [Tetradecanoylphorbol Acetate co-treated with Ionomycin] affects the expression of SPATA7 mRNA (PMID 25613284)
- [Tetradecanoylphorbol Acetate co-treated with Ionomycin] affects the expression of SPATS2 mRNA (PMID 25613284)
- [Tetradecanoylphorbol Acetate co-treated with Ionomycin] results in increased expression of SPCS1 mRNA (PMID 25613284)
- [Tetradecanoylphorbol Acetate co-treated with Ionomycin] results in increased expression of SPCS3 mRNA (PMID 25613284)
- [Tetradecanoylphorbol Acetate co-treated with Ionomycin] results in increased expression of SPDL1 mRNA (PMID 25613284)
- [Tetradecanoylphorbol Acetate co-treated with Ionomycin] results in decreased expression of SPECC1 mRNA (PMID 25613284)
- [Tetradecanoylphorbol Acetate co-treated with Ionomycin] results in decreased expression of SPHK1 mRNA (PMID 25613284)
- [Tetradecanoylphorbol Acetate co-treated with Ionomycin] results in decreased expression of SPI1 mRNA (PMID 25613284)
- [Tetradecanoylphorbol Acetate co-treated with Ionomycin] results in decreased expression of SPIB mRNA (PMID 25613284)
- [Tetradecanoylphorbol Acetate co-treated with Ionomycin] results in increased expression of SPIRE1 mRNA (PMID 25613284)
- [Tetradecanoylphorbol Acetate co-treated with Ionomycin] results in increased expression of SPIRE2 mRNA (PMID 25613284)
- [Tetradecanoylphorbol Acetate co-treated with Ionomycin] results in increased expression of SPN mRNA (PMID 25613284)
- [Tetradecanoylphorbol Acetate co-treated with Ionomycin] results in decreased expression of SPNS3 mRNA (PMID 25613284)
- [Tetradecanoylphorbol Acetate co-treated with Ionomycin] results in decreased expression of SPOP mRNA (PMID 25613284)
- [Tetradecanoylphorbol Acetate co-treated with Ionomycin] results in decreased expression of SPOPL mRNA (PMID 25613284)
- [Tetradecanoylphorbol Acetate co-treated with Ionomycin] results in increased expression of SPP1 mRNA (PMID 25613284)
- [Tetradecanoylphorbol Acetate co-treated with Ionomycin] results in decreased expression of SPPL2A mRNA (PMID 25613284)
- [Tetradecanoylphorbol Acetate co-treated with Ionomycin] affects the expression of SPRED1 mRNA (PMID 25613284)
- [Tetradecanoylphorbol Acetate co-treated with Ionomycin] results in increased expression of SPRED2 mRNA (PMID 25613284)
- [Tetradecanoylphorbol Acetate co-treated with Ionomycin] results in increased expression of SPRY1 mRNA (PMID 25613284)
- [Tetradecanoylphorbol Acetate co-treated with Ionomycin] results in decreased expression of SPTBN1 mRNA (PMID 25613284)
- [Tetradecanoylphorbol Acetate co-treated with Ionomycin] results in increased expression of SPTBN4 mRNA (PMID 25613284)
- [Tetradecanoylphorbol Acetate co-treated with Ionomycin] results in decreased expression of SPTLC2 mRNA (PMID 25613284)
- [Tetradecanoylphorbol Acetate co-treated with Ionomycin] results in increased expression of SPTSSA mRNA (PMID 25613284)
- [Tetradecanoylphorbol Acetate co-treated with Ionomycin] results in decreased expression of SPTY2D1 mRNA (PMID 25613284)
- [Tetradecanoylphorbol Acetate co-treated with Ionomycin] results in increased expression of SQLE mRNA (PMID 25613284)
- [Tetradecanoylphorbol Acetate co-treated with Ionomycin] results in decreased expression of SQOR mRNA (PMID 25613284)
- [Tetradecanoylphorbol Acetate co-treated with Ionomycin] affects the expression of SQSTM1 mRNA (PMID 25613284)
- [Tetradecanoylphorbol Acetate co-treated with Ionomycin] results in increased expression of SRBD1 mRNA (PMID 25613284)
- [Tetradecanoylphorbol Acetate co-treated with Ionomycin] results in decreased expression of SRC mRNA (PMID 25613284)
- [Tetradecanoylphorbol Acetate co-treated with Ionomycin] results in increased expression of SRD5A1 mRNA (PMID 25613284)
- [Tetradecanoylphorbol Acetate co-treated with Ionomycin] results in increased expression of SREK1 mRNA (PMID 25613284)
- [Tetradecanoylphorbol Acetate co-treated with Ionomycin] results in increased expression of SREK1IP1 mRNA (PMID 25613284)
- [Tetradecanoylphorbol Acetate co-treated with Ionomycin] results in decreased expression of SRGAP2 mRNA (PMID 25613284)
- [Tetradecanoylphorbol Acetate co-treated with Ionomycin] results in increased expression of SRGN mRNA (PMID 25613284)
- [Tetradecanoylphorbol Acetate co-treated with Ionomycin] results in decreased expression of SRI mRNA (PMID 25613284)
- [Tetradecanoylphorbol Acetate co-treated with Ionomycin] results in decreased expression of SRP14 mRNA (PMID 25613284)
- [Tetradecanoylphorbol Acetate co-treated with Ionomycin] results in increased expression of SRP9 mRNA (PMID 25613284)
- [Tetradecanoylphorbol Acetate co-treated with Ionomycin] results in increased expression of SRPK1 mRNA (PMID 25613284)
- [Tetradecanoylphorbol Acetate co-treated with Ionomycin] results in decreased expression of SRPRA mRNA (PMID 25613284)
- [Tetradecanoylphorbol Acetate co-treated with Ionomycin] results in increased expression of SRR mRNA (PMID 25613284)
- [Tetradecanoylphorbol Acetate co-treated with Ionomycin] results in increased expression of SRRD mRNA (PMID 25613284)
- [Tetradecanoylphorbol Acetate co-treated with Ionomycin] results in increased expression of SRRM1 mRNA (PMID 25613284)
